Forgot to Exercise? Exercise Derived Circulating Myokines in Alzheimer's Disease: A Perspective
Forgot to Exercise? Exercise Derived Circulating Myokines in Alzheimer's Disease: A Perspective. Rajesh Gupta, et al. Front Neurol. 2021;12:649452. PMC8278015, F2

Exercise is a Powerful Behavioral Intervention Against CNS Aging and Alzheimer's Disease. Multiple studies have shown that exercise can have potent rejuvenating effects in the CNS. Increases in secretion of CNS-targeting myokines such as FNDC5/Irisin, Cathepsin B (CSTB), and interleukin-6 (IL-6) are seen in response to exercise. Although the mechanisms (if any) of transport across the blood-brain barrier remain currently poorly understood, they all culminate in increased expression of Brain Derived Neurotrophic Factor (BDNF) in the hippocampus. This elevation in BDNF is required for the neurocognitive benefits of exercise, including increases in adult hippocampal neurogenesis, improvements in synaptic plasticity, increased angiogenesis, and finally improvement or maintenance of cognitive ability. Plasma transfer experiments have demonstrated the existence of these factors in circulation, and their ability to transfer the neurocognitive benefits of exercise in sedentary animal models. Development of therapeutics that reproduce the CNS rejuvenation effects of exercise (exercisemimetics) should perhaps recapitulate not just the local skeletal muscle effects of exercise, but also the exerkine profile seen in circulation. (Inset): Exercise stimulates the AMPK and PGC1α which can work synergistically with PPARβ/δ. This pathway is under intense scrutiny as a potential target for therapeutics that mimic the benefits of behavioral exercise may serve as a neuroprotectant signaling pathway, including AICAR, Metformin, and GW501516.

Possible Mus musculus genes, matched automatically to the figure's text: Fndc5, Ctsb, Bdnf
